Organism: Homo sapiens
Source: PhosphoSitePlus regulatory sites

Modified sites with a known effect (3):
- T456 phosphorylation: KVYFLPItPHYVTQV | function: activity, induced; intracellular localization; enzymatic activity, induced | process: carcinogenesis, inhibited; cell growth, induced | PMID 15890648; 25472841; 31391321; 33771897
- S1406 phosphorylation: GAGGRRLsSFVTKGY | domain MGS | function: phosphorylation | note: inhibits phosphorylation of T456 | PMID 17206380
- S1859 phosphorylation: PPRIHRAsDPGLPAE | function: enzymatic activity, induced | process: carcinogenesis, induced; cell growth, induced | PMID 23429703; 31391321; 35046532

Protein: CAD (carbamoyl-phosphate synthetase 2, aspartate transcarbamylase, and dihydroorotase)
Protein type: Amino Acid Metabolism - alanine, aspartate and glutamate; EC 2.1.3.2; EC 3.5.2.3; EC 6.3.5.5; Hydrolase; KINASE; Ligase; Nucleotide Metabolism - pyrimidine; Transferase
UniProt: P27708
